2-trans, 4-trans-undecadienoyl-CoA (cpd33890) in ModelSEED biochemistry

formula C32H48N7O17P3S, charge -4, mass 927.749; SMILES CCCCCC/C=C/C=C/C(=O)SCCNC(=O)CCNC(=O)[C@H](O)C(C)(C)COP(=O)([O-])OP(=O)([O-])OC[C@H]1O[C@@H](n2cnc3c(N)ncnc32)[C@H](O)[C@@H]1OP(=O)([O-])[O-]; InChIKey SZKPLUULGGERFD-MSNZEOPQSA-J

Synonyms: (2E, 4E)-undeca-2,4-dienoyl-CoA; 2E, 4E-undecadienoyl-CoA

MetaCyc CPD-15661

Formed in:
- (3R)-hydroxy, 4-trans-undecenoyl-CoA <=> H2O + 2-trans, 4-trans-undecadienoyl-CoA (rxn42114)
- O2 + 4-trans-undecenoyl-CoA => H2O2 + 2-trans, 4-trans-undecadienoyl-CoA (rxn42864)
Consumed in:
- NADPH + H+ + 2-trans, 4-trans-undecadienoyl-CoA => NADP + (3E)-undec-3-enoyl-CoA (rxn47940)